Pathway figure: Endoplasmic reticulum stress targeted therapy for breast cancer
Paper: Endoplasmic reticulum stress targeted therapy for breast cancer. Di Xu, et al. Cell Commun Signal. 2022;20:174. PMC9639265, F3
Text mining of the figure suggests these Homo sapiens genes: XBP1, MTOR, ATF4, ZEB1, CDH1, ATF6
Text mining of the figure suggests these Mus musculus genes: Xbp1, Mtor, Atf4, Zeb1, Cdh1, Atf6

Caption: UPR Signaling in HER2+ BC. In HER2+ BC cells, HER2 amplification can activate the UPR through the PERK-ATF4-CHOP-TRAIL-R2 pathway, and the PERK-ATF4-ZEB1-E-cadherin pathway can regulate cell apoptosis and migration. Meanwhile, HER2-mTOR signaling can activate the IRE1 pathway. The drugs targeting ERS-associated signaling pathways in HER2+ BC are listed. Green represents pathway activators
